# bistable expression regulator, BexR (bexR, PA2432)

Organism: Pseudomonas aeruginosa PAO1
Location: Cytoplasmic
General function: regulation of transcription, DNA-templated, regulation of gene expression, epigenetic
Specific function: sequence-specific DNA binding transcription factor activity

## Gene Ontology
Function: sequence-specific DNA binding transcription factor activity
Process: regulation of transcription, DNA-templated; regulation of gene expression, epigenetic